Candidate Homo sapiens genes, from OCR of the figure and alias matching: STAT5A, STAT3, STAT4, STAT5B, STAT6, STAT2, STAT1, CISH, JAK2, JAK3, PTPN11, TYK2, SOCS3, JAK1, SOCS1

Caption: Cytokine stimulation activates the Jak-Stat pathway, leading to the induction of CIS, SOCS1 and SOCS3. CIS, SOCS1 and SOCS3 could inhibit signaling by different mechanisms: SOCS1 binds to the JAKs and inhibits catalytic activity; SOCS3 binds to JAK-proximal sites on cytokine receptors and inhibits JAK activity; and CIS blocks the binding of Stats to cytokine receptors. Both SOCS1 and SOCS3 contain a kinase inhibitory region (KIR) for the suppression of Jak tyrosine kinase activity.
Paper: SOCS molecules: the growing players in macrophage polarization and function. Dexi Zhou, et al. Oncotarget. 2017 Sep 1;8(36):60710-60722. PMC5601173, Figure 2
Pathway figure: SOCS molecules: the growing players in macrophage polarization and function
